Organism: Mus musculus

Receptors in cell-cell communication lists:
- Ifnar2 (Interferon alpha/beta receptor 2): listed by Baccin 2020, Cain 2020, CellTalkDB, ConnectomeDB2025, Ding 2016, NicheNet v1, OmniPath ligrecextra, Skelly 2018, Yuzwa 2016; stimulation; Cytokine; secreted ligand; curators' verdict: not expressed; PMID 27572132, 10395669, 17174979, 23872679, 30733680, 11278538, 8181059, 7623815, 23331499
- Ifnar1 (Interferon alpha/beta receptor 1): listed by Baccin 2020, Cain 2020, CellTalkDB, ConnectomeDB2025, NicheNet v1, OmniPath ligrecextra, Skelly 2018, Yuzwa 2016; stimulation; Cytokine; secreted ligand; curators' verdict: not expressed; PMID 23872679, 17174979, 1834641, 11278538, 33961781, 7623815, 7592797, 8181059, 10049744, 29311663, 18988627, 23331499
- Ifnar1+Ifnar2: listed by CellChatDB v2, LIANA mouse consensus; IFN-I signalling; secreted signaling; KEGG: mmu04060
- Ptpn6 (Tyrosine-protein phosphatase non-receptor type 6): listed by NicheNet v1; predicted

Ligand: Ifnb1
Protein name: Interferon beta